MNXR157160: 2 4 6 Trinitrotoluene exchange

Reaction: 2,4,6-trinitrotoluene (MNXM1094296) [side 1] = 2,4,6-trinitrotoluene (MNXM1094296) [side 2]
Mass and charge balanced. Transport between compartments.
Compounds:
- 2,4,6-trinitrotoluene (MNXM1094296; chebi:46053), C7H5N3O6, charge 0, SMILES CC1=C([N+](=O)[O-])C=C([N+](=O)[O-])C=C1[N+](=O)[O-]

The same reaction in each source database:
- BiGG EX_tnt_e (2 4 6 Trinitrotoluene exchange): 2 4 6 Trinitrotoluene [model boundary] = 2 4 6 Trinitrotoluene [extracellular]
- BiGG TNTtex (Trinitrotoluene transport via diffusion extracellular to periplasm irreversible): 2 4 6 Trinitrotoluene [periplasm] = 2 4 6 Trinitrotoluene [extracellular]
- BiGG TNTtpp (Trinitrotoluene transport via diffusion periplasm to cytosol irreversible): 2 4 6 Trinitrotoluene [cytosol] = 2 4 6 Trinitrotoluene [periplasm]
